# compound 1 [PMID: 42392088]
Type: synthetic organic

Targets:
- SWI/SNF related BAF chromatin remodeling complex subunit ATPase 2 [SMARCA2] (binding; human; Molecular glue degrader; PMID 42392088)
- SWI/SNF related BAF chromatin remodeling complex subunit ATPase 4 [SMARCA4] (binding; human; Molecular glue degrader; PMID 42392088)